EC 2.7.1.127: inositol-trisphosphate 3-kinase (BRENDA) (part 5 of 8)
Reaction: ATP + 1D-myo-inositol 1,4,5-trisphosphate = ADP + 1D-myo-inositol 1,3,4,5-tetrakisphosphate

Function (continued):
- physiological function (ectopic expression of the neuron-specific inositol-1,4,5-trisphosphate-3-kinase A in lung cancer cells increases their metastatic potential because the protein exhibits two actin regulating activities. The isozyme ITPKA bundles actin filaments and regulates inositol-1,4,5-trisphosphate (InsP3)-mediated calcium signals by phosphorylating InsP3); Homo sapiens [Schroeder 2013]
- physiological function (functional role of isozyme Itpkb in peripheral T cells, potential role for Itpkb in autoimmunity); Mus musculus [Pouillon 2013]
- physiological function (in addition to cross-linking actin filaments, ITPKA strongly inhibits Arp2/3-complex induced actin filament branching by displacing the complex from F-actin. n vivo ITPKA negatively regulates formation and/or maintenance of synaptic contacts in the mammalian brain. On the molecular level this effect appears to result from the ITPKA-mediated inhibition of Arp2/3-complex F-actin branching activity. ITPKA does not affect the F-actin bundling activity of drebrin A); Mus musculus [Koester 2016]
- physiological function (in natural killer (NK) cells, isozyme Itpkb promotes NK-cell terminal maturation but limits NK-cell effector functions); Homo sapiens [Erneux 2016]
- physiological function (in natural killer (NK) cells, isozyme Itpkb promotes NK-cell terminal maturation but limits NK-cell effector functions. Itpka and Itpkb isoforms inhibit neurite outgrowth in PC12 cells, while isozyme Itpkc does not); Rattus norvegicus [Erneux 2016]
- physiological function (in natural killer (NK) cells, isozyme Itpkb promotes NK-cell terminal maturation but limits NK-cell effector functions. Itpkb controls hematopoietic stem cell homeostasis and prevents lethal hematopoietic failure in mice); Mus musculus [Erneux 2016]
- physiological function (inositol 1,4,5-trisphosphate 3-kinase A (IP3K-A) is enriched in the brain and neurons that regulates intracellular calcium levels via signaling through the inositol trisphosphate receptor. IP3K-A expression is highly enriched in the central nucleus of the amygdala (CeA), which plays a pivotal role in the processing and expression of emotional phenotypes in mammals. IP3K-A has a profound influence on the basal activities of fear- and anxiety-mediating amygdala circuitry. IP3K-A plays an important role in regulating affective states by modulating metabotropic receptor signaling pathways and neural activity in the amygdala); Mus musculus [Chung 2016b]
- physiological function (inositol 1,4,5-trisphosphate 3-kinase A (IP3K-A) regulates the level of the inositol polyphosphates, inositol trisphosphate (IP3) and inositol tetrakisphosphate to modulate cellular signaling and intracellular calcium homeostasis in the central nervous system. IP3K-A binds to F-actin in an activity-dependent manner and accumulates in dendritic spines, where it is involved in the regulation of synaptic plasticity. Overexpressed IP3K-A plays a role in some forms of hippocampus-dependent learning and memory tasks as well as in synaptic transmission and plasticity by regulating both presynaptic and postsynaptic functions); Mus musculus [Choi 2018]
- physiological function (inositol 1,4,5-trisphosphate 3-kinase B converts inositol 1,4,5-trisphosphate to inositol 1,3,4,5-tetrakisphosphate upon Ag receptor activation and controls the fate and function of lymphocytes); Mus musculus [Miller 2009]
- physiological function (inositol-1,4,5-trisphosphate-3-kinase-A is a cell motility-promoting protein that increases the metastatic potential of tumour cells by 2 functional activities: it promotes migration of tumour cells by 2 different mechanisms: growth factor independently, high levels of inositol-1,4,5-trisphosphate-3-kinase-A induce the formation of large cellular protrusions by directly modulating the actin cytoskeleton, the F-actin binding activity of inositol-1,4,5-trisphosphate-3-kinase-A stabilizes and bundles actin filaments and thus increases the levels of cellular F-actin, in growth factor stimulated cells, the catalytically active domain enhances basal inositol-1,4,5-trisphosphate-3-kinase-A induced migration by activating store-operated calcium entry through production of inositol-1,3,4,5-tetrakisphosphate and subsequent inhibition of inositol-phosphate-5-phosphatase); Homo sapiens [Windhorst 2009]
- physiological function (isoform inositol 1,4,5-trisphosphate 3-kinase A is ectopically expressed in different human tumor cell lines and during tumor progression in the metastatic tumor model Balb-neuT. High expression of isoform 1,4,5-trisphosphate 3-kinase A increases invasive migration in vitro and metastasis in a xenograft SCID mouse model. 1,4,5-Trisphosphate 3-kinase A promotes migration of tumor cells by two different mechanisms: growth factor independently high levels of enzyme induce the formation of large cellular protrusions by directly modulating the actin cytoskeleton. The F-actin binding activity of 1,4,5-trisphosphate 3-kinase A stabilizes and bundles actin filaments and thus increases the levels of cellular F-actin. In growth factor-stimulated cells, the catalytically active domain enhances basal 1,4,5-trisphosphate 3-kinase A-induced migration by activating store-operated calcium entry through production of inositol 1,3,4,5-tetrakisphosphate and subsequent inhibition of inositol phosphate 5-phosphatase); Homo sapiens [Windhorst 2009]
- physiological function (isoform inositol 1,4,5-trisphosphate 3-kinase B is important for the control of Bim protein expression and B cell survival rather than for the control of B cell development from one stage to another. B cell receptor transgenic inositol 1,4,5-trisphosphate 3-kinase B-/- B cells exhibit an anergic phenotype with the notable exception of their enhanced antigen-induced calcium signalling. On a deleting H2-Kb genetic background, inositol 1,4,5-trisphosphate 3-kinase B is not essential for B cell receptor editing or negative selection); Mus musculus [Marechal 2010]
- physiological function (isozyme IP3K-A has a profound influence on the basal activities of fear- and anxiety-mediating amygdala circuitry and plays an important role in regulating affective states by modulating metabotropic receptor signaling pathways and neural activity in the amygdala. Inositol 1,4,5-trisphosphate 3-kinases modulate intracellular calcium signaling induced by the activation of G-protein coupled receptors associated with phospholipase C. Isozyme IP3K-A is enriched in dendritic spines of mature neurons and modulates actin dynamics in the hippocampus); Mus musculus [Chung 2016a]
- physiological function (isozyme ITPKA induces formation of complex actin networks, but exibits only one N-terminal actin binding domain, the C-terminus of ITPKA acts as spacer between actin filaments, overview. ITPKA induces the formation of a dense network of branched actin filaments, not of linear filaments. Overexpression of ITPKA induces the formation of lamellipodia-like protrusions which consist of cross-linked actin filaments. 1D-myo-inositol 1,3,4,5-tetrakisphosphate inhibits actin polymerization, but does not show a significant effect on bundling activity of ITPKA, while binding of ITPKA to actin stimulates inositol-1,4,5-trisphosphate 3-kinase-a activity); Homo sapiens [Ashour 2015]
- physiological function (isozyme ITPKA is involved in the regulation of nociceptive pathways, sensorimotor gating, and motor learning. Inositol-1,4,5-trisphosphate 3-kinase-A (ITPKA) is the neuronal isoform of ITPKs and exhibits both actin bundling and InsP3 kinase activity. In addition to neurons, ITPKA is ectopically expressed in tumor cells, where its oncogenic activity increases tumor cell malignancy. ITPKA is involved in the regulation of nociceptive pathways, sensorimotor gating and motor learning. ITPKA plays a functional role in calcium signaling of CaCo-2 cells); Mus musculus [Blechner 2020]
- physiological function (isozyme Itpka contains an F-actin binding site at the N-terminal part that confers to Itpka the properties of an F-actin bundling protein with two major consequences: it can reorganize the cytoskeletal network, particularly in dendritic spines, and it can provide an opportunity for Ins(1,3,4,5)P4 to act very locally as second messenger. Isozyme Itpka is an F-actin bundling protein regulating dendritic spines structural plasticity and a scaffold protein for synaptic rac signaling, Itpka overexpression induces cytoskeletal reorganization, high expression of Itpka in cancer cells increases invasion and migration in vitro); Homo sapiens, Mus musculus [Erneux 2016]
- physiological function (isozyme Itpka contains an F-actin binding site at the N-terminal part that confers to Itpka the properties of an F-actin bundling protein with two major consequences: it can reorganize the cytoskeletal network, particularly in dendritic spines, and it can provide an opportunity for Ins(1,3,4,5)P4 to act very locally as second messenger. Isozyme Itpka is an F-actin bundling protein regulating dendritic spines structural plasticity and a scaffold protein for synaptic rac signaling, Itpka overexpression induces cytoskeletal reorganization, high expression of Itpka in cancer cells increases invasion and migration in vitro. Itpka and Itpkb isoforms inhibit neurite outgrowth in PC12 cells, while isozyme Itpkc does not); Rattus norvegicus [Erneux 2016]
- physiological function (isozyme Itpka inhibits neurite outgrowth through both F-actin binding); Rattus norvegicus [Koenig 2015]
- physiological function (isozyme Itpkb inhibits neurite outgrowth through both F-actin binding); Rattus norvegicus [Koenig 2015]
- physiological function (isozyme Itpkc does not influence neurite length and neuron growth or F-actin binding); Rattus norvegicus [Koenig 2015]
- physiological function (on neural activation, inositol 1,4,5-trisphosphate 3-kinase A binds directly to activated Rac1 and recruits it to the actin cytoskeleton in the postsynaptic area, enzyme is critical for the spatial and temporal regulation of spine actin remodeling, synaptic plasticity, and learning and memory via an activity-dependent Rac scaffolding mechanism, inositol 1,4,5-trisphosphate 3-kinase A catalytic activity regulates calcium levels by modulating the metabolism of 1D-myo-inositol 1,4,5-trisphosphate); Mus musculus, Rattus norvegicus [Kim 2009]
- physiological function (overexpression of isoform inositol-1,4,5-trisphosphate 3-kinase A increases the number of dendritic protrusions by 71% in immature primary neurons. In mature neurons, the effect of inositol-1,4,5-trisphosphate 3-kinase A overexpression on formation of dendritic spines is weaker and depletion of the enzyme does not alter spine density and synaptic contacts. In synaptosomes of mature neurons, enzyme loss results in decreased duration of Ins(1,4,5)P3 signals and shorter Ins(1,4,5)P3-dependent Ca2+ transients. At synapses of inositol-1,4,5-trisphosphate 3-kinase A deficient neurons the levels of Ins(1,4,5)P3-5-phosphatase and sarcoplasmic/endoplasmic reticulum calcium ATPase pump-2b are increased); Homo sapiens [Windhorst 2012]
- physiological function (physiological modulator of myelopoiesis, enzyme plays a crucial role in hematopoiesis); Mus musculus [Jia 2008]
- physiological function (role for ITPKC either in the development or the function of these specialized cellular structures); Mus musculus [Scoumanne 2016a]

Expression:
- Western blot analysis reveals that nontransformed cells express low (IMR-90, HSF-14) to nearly undetectable (HmEpc, leucocytes) levels of ITPKA; Homo sapiens [Windhorst 2009]
- cancer cell lines show large differences in their enzyme levels: whereas SKBR-3 and T47D cells expressed very low enzyme levels, very high expression levels are found in the highly metastatic cell lines H1299, MDA231, and HepG2, most of the transformed cell lines (H1299, MDA231, Mevo, Jurkat T-cells, HEK293, HepG2) examined express increased levels of ITPKA compared to the low levels in non-transformed cells (IMR-90, HmEpc, HSF-14, leucocytes); Homo sapiens [Windhorst 2009]
- overexpression of IP3K-A in DIV 22 hippocampal neurons by infection with adenovirus containing full-length inositol 1,4,5-trisphosphate 3-kinase A leads to a markedly increased number of dendritic structure 18 h after infection, overexpressed GFP-IP3K-A signals are highly localized in the heads of dendritic protrusions; Rattus norvegicus [Kim 2009]
- phenotypic consequences of enzyme expression in tumour cells: enzyme is stably knocked-downed in 2 cell lines with high enzyme expression levels (MDA231, H1299) and is stably overexpressed in low enzyme expressing A549 cells. MDA231, H1299 and A549-ITPKA cells show dramatically changed phenotypes compared with their respective control cells: highly metastatic MDA231 control cells migrate completely through the matrix and grow in an evenly scattered pattern, knock down variants grow as cell clusters inside the gelatin layer or adhered to the bottom of the culture dish in tight aggregates. Also H1299 control cells completely migrate through the gelatin. H1299 kd cells by contrast remain inside the gelatin matrix, forming tight aggregates of round cells. In cells with up-regulated enzyme expression, the opposite behaviour as in cells with low enzyme expression is observed. Most of the A549-ITPKA cells migrate through the gelatin layer and adhered to the bottom of the culture dish. Fewer A549 control cells migrated through the gelatin. Non-migrating cells remain in the matrix and cell clusters have a rounded morphology. To analyze the influence of enzyme on invasive migration, transwell migration assays are performed. Transwell migration of MDA231 kd cells is reduced by 73%, and that of H1299 kd cells by 58%, as compared to the respective control cells exhibiting high levels of enzyme. Approximately twice as many A549-ITPKA cells penetrate as A549 control cells (101%). A549-ITPKA cells show 2.5fold higher migration compared to control A549 cells, while migration of H1299 kd cells is reduced 3.4fold relative to H1299 control cells; Homo sapiens [Windhorst 2009]
- down-regulated (the microRNA miR-140-5p inhibits IP3k2 expression in osteosarcoma cells via predicted 3'-UTR target sites and mRNA destabilization. Inhibiting IP3k2 protein expression promotes autophagy in response to anticancer drug treatment); Homo sapiens [Wei 2016]
- up-regulated (H1299 control and H1299 cells overexpressing inositol 1,4,5-trisphosphate-3-kinase-A (H1299-ITPKA) cells are injected subcutaneously in BALB/c severe combined immunodeficient SCID mice, high expression of ITPKA increases invasive migration in vitro and metastasis in a xenograft SCID mouse model, high expression of ITPKA during invasion of tumour cells from the primary tumour to the neighbouring tissue); Homo sapiens [Windhorst 2009]
- up-regulated (IP3K2 expression and Ca2+ entry are upregulated in osteosarcoma cells following treatment with chemotherapeutic drugs, e.g. doxorubicin and cisplatin); Homo sapiens [Wei 2016]
- up-regulated (in lung and breast cancer expression of ITPKA is stimulated by gene body methylation, ITPKA gene body methylation occurs early in tumor development); Homo sapiens [Windhorst 2017]

Localisation:
- actin filament; Homo sapiens, Mus musculus [Windhorst 2017, Choi 2018]
- actin filament (IP3K-B is expressed in nearly all human tissues and is localized at actin filaments and the endoplasmic reticulum); Homo sapiens [Mayr 2007]
- actin filament (recombinant isoenzyme A has an N-terminal 66-amino acid F-actin-binding region, isoform A co-localizes with F-actin); Rattus norvegicus [Schell 2001]
- brush border; Mus musculus [Scoumanne 2016a]
- cytoplasm; Homo sapiens [Nalaskowski 2006]
- cytoplasm (IP3K-C shuttles actively between the nucleus and cytoplasm); Rattus norvegicus [Nalaskowski 2006]
- cytoplasm (isoform C is totally cytoplasmic, the N-terminal deletion mutant of InsP3 3-kinase A starting at Leu-133 and the N-terminal deletion mutant of InsP3 3-kinase B starting at Asp-483 are cytoplasmic); Homo sapiens [Dewaste 2003]
- cytoplasm (isoform C undergoes active nucleocytoplasmic shuttling); Rattus norvegicus [Nalaskowski 2003]
- cytoplasm (isozyme IP33K-C); Homo sapiens [Xia 2005]
- cytoskeleton (cytoskeletal localization for isozyme Itpka); Homo sapiens, Rattus norvegicus, Mus musculus [Erneux 2016]
- cytoskeleton (cytoskeletal localization for isozyme Itpkb or at the leading edge for Itpkb); Rattus norvegicus, Homo sapiens, Mus musculus [Erneux 2016]
- cytoskeleton (isoform A associates with, isoform B); Homo sapiens [Dewaste 2003]
- cytoskeleton (isozymes IP33K-A and IP33K-B); Homo sapiens [Xia 2005]
- cytoskeleton (recombinant isoenzyme A associates with the cytoskeleton, targeting of IP3kin A to the actin cytoskeleton in transfected HeLa and COS-7 cells); Rattus norvegicus [Schell 2001]
- cytoskeleton (the enzyme binds to F-actin in the cellular actin cytoskeleton with its actin binding domain at the N-terminus); Homo sapiens [Brehm 2004]
- cytoskeleton (the enzyme binds to F-actin in the cellular actin cytoskeleton with its actin binding domain, within residues 108-170, at the N-terminus); Rattus norvegicus [Brehm 2004]
- cytosol; Rattus norvegicus, Xenopus sp., Homo sapiens, Bos taurus, Sus scrofa, Meleagris gallopavo, Cavia porcellus, Xenopus laevis [Hansen 1986, Irvine 1986, Lin 1993, Biden 1987, Takazawa 1989b, Yamaguchi 1988, Yamaguchi 1987, Morris 1987, Kimura 1987, Hague 1999, Woodring 1997, Koenig 2015, Balabin 2016]
- cytosol (isoform B); Rattus norvegicus [Millard 2000]
- cytosol (mainly); Rattus norvegicus [Shin 1995]
- dendrite (recombinant isoenzyme A has an N-terminal 66-amino acid F-actin-binding region that localizes the kinase to dentritic spines, endogenous isoenzyme A is localized to the dentritic spines of pyramidal neurons in primary hippocampal cultures); Rattus norvegicus [Schell 2001]
- endoplasmic reticulum; Homo sapiens, Rattus norvegicus, Mus musculus [Mayr 2007, Erneux 2016, Chung 2016a]
- endoplasmic reticulum (cytosolic face of ER membranes); Rattus norvegicus [Millard 2000]
- endoplasmic reticulum (isoform B); Homo sapiens, Rattus norvegicus [Dewaste 2003, Millard 2000]
- endoplasmic reticulum (isozyme IP33K-B); Homo sapiens [Xia 2005]
- flagellum; Mus musculus [Scoumanne 2016a]
- membrane (membrane-bound, intrinsic membrane protein, accounts for about 25% of total activity); Meleagris gallopavo [Morris 1987]
- microtubule (isoform inositol 1,4,5-trisphosphate 3-kinase A is a microtubule-associated protein, and the N terminus of inositol 1,4,5-trisphosphate 3-kinase A is a critical region for direct binding to tubulin in dendritic shaft of hippocampal neurons. Protein kinase A phosphorylates residue Ser119 within inositol 1,4,5-trisphosphate 3-kinase A, leading to a significant reduction of microtubule binding affinity); Rattus norvegicus [Lee 2012]
- microvillus; Mus musculus [Scoumanne 2016a]
- nucleus; Rattus norvegicus, Saccharomyces cerevisiae [Resnick 2005]
- nucleus (IP3K-C shuttles actively between the nucleus and cytoplasm. The nuclear import and export activities of rat IP3K-C are both located in its N-terminal domain); Rattus norvegicus [Nalaskowski 2006]
- nucleus (enrichment of IP3K-C in the nucleus after leptomycin B treatment. A nuclear export signal has evolved in the catalytic domain as a substitute for an earlier evolved corresponding N-terminal signal (IP3K-B and IP3K-C)); Homo sapiens [Nalaskowski 2006]
- nucleus (isoform C is actively transported into and out of the nucleus, a leucine-rich nuclear export signal and a nuclear import activity are localized in the N-terminal domain); Rattus norvegicus [Nalaskowski 2003]
- nucleus (sequence of isoform inositol-trisphosphate 3-kinase B contains an exportin 1-dependent nuclear export signal, 134LQRELQNVQV, and the amino acids responsible for nuclear localization 129RKLR. These two targeting domains regulate the amount of nuclear IP3KB in cells. The localization of isoform inositol-trisphosphate 3-kinase B at the plasma membrane is due to its binding to cortical actin structures. All three of these targeting activities reside in one small polypeptide segment, amino acids 104-165, which acts as a multitargeting domain. In rapidly growing H1299 cells, inositol-trisphosphate 3-kinase B is specifically enriched at nuclear invaginations extending perpendicularly between the apical and basal surface of the nucleus of these flat cells); Homo sapiens [Nalaskowski 2011]
- particle-bound (not activated isoenzyme B: 65% soluble, 35% particulate fraction, carbachol-activated isoenzyme B shows a redistribution of enzyme from soluble to particulate fraction, only 10% remain soluble); Homo sapiens, Rattus norvegicus [Communi 1999]
- particle-bound (probably endoplasmic reticulum); Mus musculus [Hascakova-Bartova 2004]
- plasma membrane (isoform B); Homo sapiens [Dewaste 2003]
- plasma membrane (isozyme IP33K-B); Homo sapiens [Xia 2005]
- plasma membrane (recombinant isoenzyme A associates with); Rattus norvegicus [Schell 2001]
- plasma membrane (the localization of isoform inositol-trisphosphate 3-kinase B at the plasma membrane is due to its binding to cortical actin structures); Homo sapiens [Nalaskowski 2011]
- soluble; Rattus norvegicus, Homo sapiens, Bos taurus, Sus scrofa, Cavia porcellus, Xenopus laevis [Hansen 1986, Communi 1994, Lin 1993, Takazawa 1990, Takazawa 1988, Biden 1987, Takazawa 1989b, Yamaguchi 1988, Yamaguchi 1987, Kimura 1987, Vanweyenberg 1995, Takazawa 1995, Hague 1999]
- soluble (predominantly); Rattus norvegicus, Meleagris gallopavo, Calyptocephallela gayi, Bos taurus [Irvine 1986, Morris 1987, Carrasco 1995, Wang 1995]
- soluble (unstimulated isoenzyme B: 65% soluble, 35% particulate fraction, carbachol-activated isoenzyme B shows a redistribution of enzyme from soluble to particulate fraction, only 10% remain soluble); Homo sapiens, Rattus norvegicus [Communi 1999]
- synapse (spine); Mus musculus [Koester 2016]

References:
[Hansen 1986] Hansen, C.A.; Mah, S.; Williamson, J.R. Formation and metabolism of inositol 1,3,4,5-tetrakisphosphate in liver (1986), J. Biol. Chem., 261, 8100-8103.
[Irvine 1986] Irvine, R.F.; Letcher, A.J.; Heslop, J.P.; Berridge, M.J. The inositol tris/tetrakisphosphate pathway--demonstration of Ins(1,4,5)P3 3-kinase activity in animal tissues (1986), Nature, 320, 631-634.
[Communi 1994] Communi, D.; Vanweyenberg, V.; Erneux, C. Purification and biochemical properties of a high-molecular-mass inositol 1,4,5-trisphosphate 3-kinase isoenzyme in human platelets (1994), Biochem. J., 298, 669-673.
[Lin 1993] Lin, A.; Wallace, R.W.; Barnes, S. Purification and properties of a human platelet inositol 1,4,5-trisphosphate 3-kinase (1993), Arch. Biochem. Biophys., 303, 412-420.
[Takazawa 1990] Takazawa, K.; Lemos, M.; Delvaux, A.; Lejeune, C.; Dumont, J.E.; Erneux, C. Rat brain inositol 1,4,5-trisphosphate 3-kinase. Ca2(+)-sensitivity, purification and antibody production (1990), Biochem. J., 268, 213-217.
[Takazawa 1988] Takazawa, K.; Passareiro, H.; Dumont, J.E.; Erneux, C. Ca2+/calmodulin-sensitive inositol 1,4,5-trisphosphate 3-kinase in rat and bovine brain tissues (1988), Biochem. Biophys. Res. Commun., 153, 632-641.
[Biden 1987] Biden, T.J.; Comte, M.; Cox, J.A.; Wollheim, C.B. Calcium-calmodulin stimulates inositol 1,4,5-trisphosphate kinase activity from insulin-secreting RINm5F cells (1987), J. Biol. Chem., 262, 9437-9440.
[Takazawa 1989b] Takazawa, K.; Passareiro, H.; Dumont, J.E.; Erneux, C. Purification of bovine brain inositol 1,4,5-trisphosphate 3-kinase. Identification of the enzyme by sodium dodecyl sulphate/polyacrylamide-gel electrophoresis (1989), Biochem. J., 261, 483-488.
[Yamaguchi 1988] Yamaguchi, K.; Hirata, M.; Kuriyama, H. Purification and characterization of inositol 1,4,5-trisphosphate 3-kinase from pig aortic smooth muscle (1988), Biochem. J., 251, 129-134.
[Yamaguchi 1987] Yamaguchi, K.; Hirata, M.; Kuriyama, H. Calmodulin activates inositol 1,4,5-trisphosphate 3-kinase activity in pig aortic smooth muscle (1987), Biochem. J., 244, 787-791.
[Morris 1987] Morris, A.J.; Downes, C.P.; Harden, T.K.; Michell, R.H. Turkey erythrocytes possess a membrane-associated inositol 1,4,5-trisphosphate 3-kinase that is activated by Ca2+ in the presence of calmodulin (1987), Biochem. J., 248, 489-493.
[Kimura 1987] Kimura, Y.; Hirata, M.; Yamaguchi, K.; Koga, T. Activation by calmodulin of inositol-1,4,5-trisphosphate 3-kinase in guinea pig peritoneal macrophages (1987), Arch. Biochem. Biophys., 257, 363-369.
[Carrasco 1995] Carrasco, M.A.; Figueroa, S. Inositol 1,4,5-trisphosphate 3-kinase activity in frog skeletal muscle (1995), Comp. Biochem. Physiol. B, 110, 747-753.
[Shin 1995] Shin, Y.S.; Choi, G.; Choi, K.Y. Overexpression, purification and characterization of inositol 1,4,5-triphosphate 3-kinase from rat brain (1995), Mol. Cells, 5, 348-353.
[Wang 1995] Wang, X.L.; Akhtar, R.A.; Abdel-Latif, A.A. Purification and properties of D-myo-inositol 1,4,5-trisphosphate 3-kinase from bovine iris sphincter smooth muscle: effects of protein phosphorylation in vitro and in intact muscle (1995), Biochem. J., 308, 1009-1016.
[Vanweyenberg 1995] Vanweyenberg, V.; Communi, D.; D'Santos, C.S.; Erneux, C. Tissue- and cell-specific expression of Ins(1,4,5)P3 3-kinase isoenzymes (1995), Biochem. J., 306, 429-435.
[Takazawa 1995] Takazawa, K.; Go, M.; Endo, T.; Erneux, C.; Onaya, T. Inositol 1,4,5-trisphosphate 3-kinase activity in FRTL-5 cells: regulation of the enzyme activity by TSH (1995), J. Endocrinol., 144, 527-532.
[Hague 1999] Hague, F.; Matifat, F.; Brule, G.; Collin, T. The inositol (1,4,5)-trisphosphate 3-kinase of Xenopus oocyte is activated by CaMKII and involved in the regulation of InsP3-mediated Ca2+ release (1999), FEBS Lett., 449, 71-74.
[Dewaste 2003] Dewaste, V.; Moreau, C.; De Smedt, F.; Bex, F.; De Smedt, H.; Wuytack, F.; Missiaen, L.; Erneux, C. The three isoenzymes of human inositol-1,4,5-trisphosphate 3-kinase show specific intracellular localization but comparable Ca2+ responses on transfection in COS-7 cells (2003), Biochem. J., 374, 41-49.
[Millard 2000] Millard, T.H.; Cullen, P.J.; Banting, G. Effects of elevated expression of inositol 1,4,5-trisphosphate 3-kinase B on Ca2+ homoeostasis in HeLa cells (2000), Biochem. J., 352, 709-715.
[Communi 1999] Communi, D.; Dewaste, V.; Erneux, C. Calcium-calmodulin-dependent protein kinase II and protein kinase C-mediated phosphorylation and activation of D-myo-inositol 1,4, 5-trisphosphate 3-kinase B in astrocytes (1999), J. Biol. Chem., 274, 14734-14742.
[Woodring 1997] Woodring, P.J.; Garrison, J.C. Expression, purification, and regulation of two isoforms of the inositol 1,4,5-trisphosphate 3-kinase (1997), J. Biol. Chem., 272, 30447-30454.
[Schell 2001] Schell, M.J.; Erneux, C.; Irvine, R.F. Inositol 1,4,5-trisphosphate 3-kinase A associates with F-actin and dendritic spines via its N terminus (2001), J. Biol. Chem., 276, 37537-37546.
[Nalaskowski 2003] Nalaskowski, M.M.; Bertsch, U.; Fanick, W.; Stockebrand, M.C.; Schmale, H.; Mayr, G.W. Rat inositol 1,4,5-trisphosphate 3-kinase C is enzymatically specialized for basal cellular inositol trisphosphate phosphorylation and shuttles actively between nucleus and cytoplasm (2003), J. Biol. Chem., 278, 19765-19776.
[Hascakova-Bartova 2004] Hascakova-Bartova, R.; Pouillon, V.; Dewaste, V.; Moreau, C.; Jacques, C.; Banting, G.; Schurmans, S.; Erneux, C. Identification and subcellular distribution of endogenous Ins(1,4,5)P(3) 3-kinase B in mouse tissues (2004), Biochem. Biophys. Res. Commun., 323, 920-925.
[Brehm 2004] Brehm, M.A.; Schreiber, I.; Bertsch, U.; Wegner, A.; Mayr, G.W. Identification of the actin-binding domain of Ins(1,4,5)P3 3-kinase isoform B (IP3K-B) (2004), Biochem. J., 382, 353-362.
[Xia 2005] Xia, H.J.; Yang, G. Inositol 1,4,5-trisphosphate 3-kinases: functions and regulations (2005), Cell Res., 15, 83-91.
[Resnick 2005] Resnick, A.C.; Snowman, A.M.; Kang, B.N.; Hurt, K.J.; Snyder, S.H.; Saiardi, A. Inositol polyphosphate multikinase is a nuclear PI3-kinase with transcriptional regulatory activity (2005), Proc. Natl. Acad. Sci. USA, 102, 12783-12788.
[Nalaskowski 2006] Nalaskowski, M.M.; Windhorst, S.; Stockebrand, M.C.; Mayr, G.W. Subcellular localisation of human inositol 1,4,5-trisphosphate 3-kinase C: species-specific use of alternative export sites for nucleo-cytoplasmic shuttling indicates divergent roles of the catalytic and N-terminal domains (2006), Biol. Chem., 387, 583-593.
[Mayr 2007] Mayr, G.W.; Windhorst, S.; Hillemeier, K. Antiproliferative plant and synthetic polyphenolics are specific inhibitors of vertebrate inositol-1,4,5-trisphosphate 3-kinases and inositol polyphosphate multikinase. [Erratum to document cited in CA143:003106] (2007), J. Biol. Chem., 282, 35424.
[Windhorst 2009] Windhorst, S.; Fliegert, R.; Blechner, C.; Mollmann, K.; Hosseini, Z.; Gunther, T.; Eiben, M.; Chang, L.; Lin, H.Y.; Fanick, W.; Schumacher, U.; Brandt, B.; Mayr, G.W. Inositol-1,4,5-trisphosphate-3-kinase-A is a new cell motility-promoting protein that increases the metastatic potential of tumour cells by two functional activities (2009), J. Biol. Chem., 285, 5541-5554.
[Miller 2009] Miller, A.T.; Beisner, D.R.; Liu, D.; Cooke, M.P. Inositol 1,4,5-trisphosphate 3-kinase B is a negative regulator of BCR signaling that controls B cell selection and tolerance induction (2009), J. Immunol., 182, 4696-4704.
[Kim 2009] Kim, I.H.; Park, S.K.; Hong, S.T.; Jo, Y.S.; Kim, E.J.; Park, E.H.; Han, S.B.; Shin, H.S.; Sun, W.; Kim, H.T.; Soderling, S.H.; Kim, H. Inositol 1,4,5-trisphosphate 3-kinase a functions as a scaffold for synaptic Rac signaling (2009), J. Neurosci., 29, 14039-14049.
[Jia 2008] Jia, Y.; Loison, F.; Hattori, H.; Li, Y.; Erneux, C.; Park, S.Y.; Gao, C.; Chai, L.; Silberstein, L.E.; Schurmans, S.; Luo, H.R. Inositol trisphosphate 3-kinase B (InsP3KB) as a physiological modulator of myelopoiesis (2008), Proc. Natl. Acad. Sci. USA, 105, 4739-4744.
[Windhorst 2012] Windhorst, S.; Minge, D.; Baehring, R.; Hueser, S.; Schob, C.; Blechner, C.; Lin, H.Y.; Mayr, G.W.; Kindler, S. Inositol-1,4,5-trisphosphate 3-kinase A regulates dendritic morphology and shapes synaptic Ca2+ transients (2012), Cell. Signal., 24, 750-757.
[Marechal 2010] Marechal, Y.; Queant, S.; Polizzi, S.; Pouillon, V.; Schurmans, S. Inositol 1,4,5-trisphosphate 3-kinase B controls survival and prevents anergy in B cells (2010), Immunobiology, 216, 103-109.
[Nalaskowski 2011] Nalaskowski, M.M.; Fliegert, R.; Ernst, O.; Brehm, M.A.; Fanick, W.; Windhorst, S.; Lin, H.; Giehler, S.; Hein, J.; Lin, Y.N.; Mayr, G.W. Human inositol 1,4,5-trisphosphate 3-kinase isoform B (IP3KB) is a nucleocytoplasmic shuttling protein specifically enriched at cortical actin filaments and at invaginations of the nuclear envelope (2011), J. Biol. Chem., 286, 4500-4510.
[Lee 2012] Lee, D.; Lee, H.W.; Hong, S.; Choi, B.I.; Kim, H.W.; Han, S.B.; Kim, I.H.; Bae, J.Y.; Bae, Y.C.; Rhyu, I.J.; Sun, W.; Kim, H. Inositol 1,4,5-trisphosphate 3-kinase A is a novel microtubule-associated protein: PKA-dependent phosphoregulation of microtubule binding affinity (2012), J. Biol. Chem., 287, 15981-15995.
[Pouillon 2013] Pouillon, V.; Maréchal, Y.; Frippiat, C.; Erneux, C.; Schurmans, S. Inositol 1,4,5-trisphosphate 3-kinase B (Itpkb) controls survival, proliferation and cytokine production in mouse peripheral T cells (2013), Adv. Biol. Regul., 53, 39-50.
[Erneux 2016] Erneux, C.; Ghosh, S.; Koenig, S. Inositol(1,4,5)P3 3-kinase isoenzymes: catalytic properties and importance of targeting to F-actin to understand function (2016), Adv. Biol. Regul., 60, 135-143.
[Scoumanne 2016a] Scoumanne, A.; Molina-Ortiz, P.; Monteyne, D.; Perez-Morga, D.; Erneux, C.; Schurmans, S. Specific expression and function of inositol 1,4,5-trisphosphate 3-kinase C (ITPKC) in wild type and knock-out mice (2016), Adv. Biol. Regul., 62, 1-10.
[Schroeder 2013] Schroeder, D.; Rehbach, C.; Seyffarth, C.; Neuenschwander, M.; Kries, J.V.; Windhorst, S. Identification of a new membrane-permeable inhibitor against inositol-1,4,5-trisphosphate-3-kinase A (2013), Biochem. Biophys. Res. Commun., 439, 228-234.
[Koester 2016] Koester, J.D.; Leggewie, B.; Blechner, C.; Brandt, N.; Fester, L.; Rune, G.; Schweizer, M.; Kindler, S.; Windhorst, S. Inositol-1,4,5-trisphosphate-3-kinase-A controls morphology of hippocampal dendritic spines (2016), Cell. Signal., 28, 83-90.
[Ashour 2015] Ashour, D.J.; Pelka, B.; Jaaks, P.; Wundenberg, T.; Blechner, C.; Zobiak, B.; Failla, A.V.; Windhorst, S. The catalytic domain of inositol-1,4,5-trisphosphate 3-kinase-a contributes to ITPKA-induced modulation of F-actin (2015), Cytoskeleton (Hoboken), 72, 93-100.
[Koenig 2015] Koenig, S.; Moreau, C.; Dupont, G.; Scoumanne, A.; Erneux, C. Regulation of NGF-driven neurite outgrowth by Ins(1,4,5)P3 kinase is specifically associated with the two isoenzymes Itpka and Itpkb in a model of PC12 cells (2015), FEBS J., 282, 2553-2569.
[Chung 2016a] Chung, S.; Kim, I.H.; Lee, D.; Park, K.; Kim, J.Y.; Lee, Y.K.; Kim, E.J.; Lee, H.W.; Choi, J.S.; Son, G.H.; Sun, W.; Shin, K.S.; Kim, H. The role of inositol 1,4,5-trisphosphate 3-kinase A in regulating emotional behavior and amygdala function (2016), Sci. Rep., 6, 23757.
[Windhorst 2017] Windhorst, S.; Song, K.; Gazdar, A.F. Inositol-1,4,5-trisphosphate 3-kinase-A (ITPKA) is frequently over-expressed and functions as an oncogene in several tumor types (2017), Biochem. Pharmacol., 137, 1-9 .
[Wei 2016] Wei, R.; Cao, G.; Deng, Z.; Su, J.; Cai, L. miR-140-5p attenuates chemotherapeutic drug-induced cell death by regulating autophagy through inositol 1,4,5-trisphosphate kinase 2 (IP3k2) in human osteosarcoma cells (2016), Biosci. Rep., 36, art:e00392 .
[Balabin 2016] Balabin, F.A.; Sveshnikova, A.N. Computational biology analysis of platelet signaling reveals roles of feedbacks through phospholipase C and inositol 1,4,5-trisphosphate 3-kinase in controlling amplitude and duration of calcium oscillations (2016), Mathr. Biosci., 276, 67-74 .
[Blechner 2020] Blechner, C.; Becker, L.; Fuchs, H.; Rathkolb, B.; Prehn, C.; Adler, T.; Calzada-Wack, J.; Garrett, L.; Gailus-Durner, V.; Morellini, F.; Conrad, S.; Hoelter, S.M.; Wolf, E.; Klopstock, T.; Adamski, J.; Busch, D.; de Angelis, M.H.; Schmeisser, M.J.; Windhorst, S. Physiological relevance of the neuronal isoform of inositol-1,4,5-trisphosphate 3-kinases in mice (2020), Neurosci. Lett., 735, 135206 .
[Choi 2018] Choi, B.; Lee, H.W.; Mo, S.; Kim, J.Y.; Kim, H.W.; Rhyu, I.J.; Hong, E.; Lee, Y.K.; Choi, J.S.; Kim, C.H.; Kim, H. Inositol 1,4,5-trisphosphate 3-kinase A overexpressed in mouse forebrain modulates synaptic transmission and mGluR-LTD of CA1 pyramidal neurons (2018), PLoS ONE, 13, e0193859 .
[Chung 2016b] Chung, S.; Kim, I.H.; Lee, D.; Park, K.; Kim, J.Y.; Lee, Y.K.; Kim, E.J.; Lee, H.W.; Choi, J.S.; Son, G.H.; Sun, W.; Shin, K.S.; Kim, H. The role of inositol 1,4,5-trisphosphate 3-kinase A in regulating emotional behavior and amygdala function (2016), Sci. Rep., 6, 23757 .